# Outer capsid protein sigma-1 (gene S1, UniProt P04506, HMDBP14318); also called Sigma1, Cell attachment protein, Hemagglutinin

Organism: Mammalian orthoreovirus 1 Lang
Specific function: Fiber-like molecule that attaches the virion to the host cell membrane by binding to the primary receptor F11R/JAM-A and to sialic acid containing proteins (coreceptor). The interaction of sigma-1 with F11R is required for NF-kB activation and apoptosis. Binding to both sialic acid and F11R is required to induce maximal levels of apoptosis (By similarity).
Domains: Reo_sigma1 (PF01664)

## Gene Ontology
Biological process: virion attachment to host cell; cell adhesion; viral entry into host cell
Cellular component: viral outer capsid; viral capsid

## References
PMID 3855545, PMID 2305549, PMID 2335823, PMID 18005692, PMID 2430568, PMID 6158163